MNXR97028: L-cysteine reversible transport via sodium symport

Reaction: Na(+) (MNXM27) [side 1] + L-cysteine (MNXM738068) [side 1] = Na(+) (MNXM27) [side 2] + L-cysteine (MNXM738068) [side 2]
Mass and charge balanced. Transport between compartments.

The same reaction in each source database:
- BiGG CYSt4 (L-cysteine reversible transport via sodium symport): L-Cysteine [cytosol] + Sodium [cytosol] = L-Cysteine [extracellular] + Sodium [extracellular]
- Rhea 68232: L-cysteine(in) + Na(+)(in) = L-cysteine(out) + Na(+)(out)
- VMH CYSt4: Sodium [extracellular] + L-cysteine [extracellular] => Sodium [cytosol] + L-cysteine [cytosol]
